Sorbitol
organism not stated, Comparative Toxicogenomics Database, MeSH D013012

Interactions in context:
- AKR1B1 protein results in increased chemical synthesis of Sorbitol (PMID 9890881)
- [Sorbitol co-treated with Arachidonic Acid] results in increased activity of ALOX5 protein (PMID 11698504)
- [Sorbitol co-treated with Calcimycin co-treated with Arachidonic Acid] results in increased activity of ALOX5 protein (PMID 11698504)
- Thapsigargin promotes the reaction [[Sorbitol co-treated with Arachidonic Acid] results in increased activity of ALOX5 protein] (PMID 11698504)

Effects on cell and tissue processes:
- [Sorbitol co-treated with Ionophores co-treated with Arachidonic Acid] affects positive regulation of stress-activated MAPK cascade, in B-Lymphocytes, Cell Line (PMID 11698504)
- Sorbitol affects response to osmotic stress (PMID 11698504)
- SB 203580 inhibits the reaction [Sorbitol affects response to stress], in B-Lymphocytes, Cell Line (PMID 11698504)
